Understanding the Potential and Risk of Bacterial Siderophores in Cancer
Understanding the Potential and Risk of Bacterial Siderophores in Cancer. Valentina Pita-Grisanti, et al. Front Oncol. 2022;12:867271. PMC9248441, F2

Potential effects and mechanisms of an exogenous siderophore treatment in cancer cells. (A) Under normal conditions, cancer cells increase their iron uptake, which increases the iron labile pool (Fe2+) and ROS generation, and has been related to increased invasion, proliferation and tumor growth. (B) During exogenous siderophore treatment, siderophores bind ferric iron (Fe3+) and decrease the levels of free iron available for bacteria, LCN2 and cancer cells. As a result, cancer cells display reduced proliferation and tumor growth, and induction of apoptosis. Proposed mechanisms include: reduction of ferric iron (Fe3+) availability, the intracellular iron pool (Fe2+), ROS generation and expression of the anti-apoptotic gene Bcl-2, increasing expression of p53 and the pro-apoptotic genes Bax and Fas, activating the pro-apoptotic pathway through DDIT3, and inhibiting HDAC.

Automatic matches of the figure's words to Homo sapiens gene names (unchecked): LCN2, BAX, FAS, DDIT3
